Reaction: (R)-carnitine + (9Z)-eicosenoyl-CoA = (11Z)-eicoseneoylcarnitine + CoA
Mass and charge balanced.
Compounds:
- (R)-carnitine (MNXM1105737; chebi:16347), C7H15NO3, charge 0, SMILES C[N+](C)(C)C[C@H](O)CC(=O)[O-]
- (9Z)-eicosenoyl-CoA (MNXM744567; chebi:232891), C41H68N7O17P3S, charge -4, SMILES CCCCCCCCCC/C=C\CCCCCCCC(=O)SCCNC(=O)CCNC(=O)[C@H](O)C(C)(C)COP(=O)([O-])OP(=O)([O-])OC[C@H]1O[C@@H](N2C=NC3=C2N=CN=C3N)[C@H](O)[C@@H]1OP(=O)([O-])[O-]
- (11Z)-eicoseneoylcarnitine (MNXM149269; chebi:73118), C27H51NO4, charge 0, SMILES CCCCCCCC/C=C\CCCCCCCCCC(=O)OC(CC(=O)[O-])C[N+](C)(C)C
- CoA (MNXM727276; chebi:57287), C21H32N7O16P3S, charge -4, SMILES CC(C)(COP(=O)([O-])OP(=O)([O-])OC[C@H]1O[C@@H](N2C=NC3=C2N=CN=C3N)[C@H](O)[C@@H]1OP(=O)([O-])[O-])[C@@H](O)C(=O)NCCC(=O)NCCS

The same reaction in each source database:
- BiGG: Coenzyme A + Eicosenoylcarnitine(11) = L-Carnitine + 9Z-Eicosenoyl Coenzyme A

Names: Carnitine O-Palmitoyltransferase; Carnitine O-Acetyltransferase

Source identifiers: BiGG HMR_2687, BiGG HMR_2689
MetaNetX MNXR158568
